Glyceride (cpd01297) in ModelSEED biochemistry

formula C4H7O4R, charge 0, mass 120.0; SMILES *C(=O)OCC(O)CO

Synonyms: 1-Acylglycerol; 1-Monoacylglycerol; 1-monoacylglycerols; 1-monoglycerides; Monoacylglycerol; Monoglyceride; a 1-acylglycerol

KEGG C01885; ChEBI 35759

Formed in:
- H2O + 1,2-Diacyl-sn-glycerol <=> Carboxylic acid + Glyceride (rxn06217, EC 3.1.1.3, 3.1.1.79)
- Cholesterol + 1,2-Diacyl-sn-glycerol <=> Glyceride + Cholesterol ester (rxn06221, EC 2.3.1.73)
- Sterol + 1,2-Diacyl-sn-glycerol <=> Glyceride + Steryl ester (rxn06222, EC 2.3.1.73)
- 3beta-Hydroxysterol + 1,2-Diacyl-sn-glycerol <=> Glyceride + Steryl ester (rxn15353, EC 2.3.1.73)
- H2O + 1,2-Diacyl-sn-glycerol <=> Glyceride + Fatty acid (rxn39352)
- Cholesterol + 1,2-Diacyl-sn-glycerol <=> Glyceride + Cholesterol ester (rxn39356)
- Sterol + 1,2-Diacyl-sn-glycerol <=> Glyceride + Steryl ester (rxn39357)
- Glycerol + a 1,2-diacyl-sn-glycero-3-phosphocholine <=> Glyceride + a 1-acyl-sn-glycero-3-phosphocholine (rxn51914)
- H2O + a 1,2-diacylglycerol <=> Carboxylic acid + Glyceride (rxn51968)
Consumed in:
- H2O + Glyceride <=> Carboxylic acid + Glycerol (rxn00983, EC 3.1.1.23, 3.1.1.79)
- ATP + H+ + Glyceride <=> ADP + 1-Acyl-sn-glycerol 3-phosphate (rxn01992, EC 2.7.1.94)
- Glyceride + Acyl-CoA <=> CoA + 1,2-Diacyl-sn-glycerol (rxn06474, EC 2.3.1.22)
- Glyceride + Dehydroacyl-CoA <=> CoA + 1,2-Diacyl-sn-glycerol (rxn06475, EC 2.3.1.22)
- H2O + Glyceride <=> Glycerol + Fatty acid (rxn39293)
- Glyceride + Acyl-CoA <=> CoA + 1,2-Diacyl-sn-glycerol (rxn39418)
- Glyceride + Dehydroacyl-CoA <=> CoA + 1,2-Diacyl-sn-glycerol (rxn39419)
- Glyceride + an acyl-CoA <=> CoA + a 1,2-diacylglycerol (rxn51093)
- 2 Glyceride <=> Glycerol + a 1,2-diacylglycerol (rxn51915)
- Glyceride + a 1,2-diacylglycerol <=> Glycerol + a triacylglycerol (rxn51916)
- Glyceride + a 1,3-diacylglycerol <=> Glycerol + a triacylglycerol (rxn51917)
- Palmitoyl-CoA + Glyceride <=> CoA + an hexadecanoyl-acylglycerol (rxn55788)